Organism: Pseudomonas aeruginosa (strain ATCC 15692 / DSM 22644 / CIP 104116 / JCM 14847 / LMG 12228 / 1C / PRS 101 / PAO1)

Member: Glucans biosynthesis protein G, gene opgG (PA5078), UniProt Q9HUA5
  Location: Periplasm
  Function: Involved in the biosynthesis of osmoregulated periplasmic glucans (OPGs).
Member: Glucans biosynthesis glucosyltransferase H, gene opgH (PA5077), UniProt Q9HUA6, EC 2.4.1.-
  Location: Cell inner membrane; Multi-pass membrane protein
  Function: Involved in the biosynthesis of osmoregulated periplasmic glucans (OPGs).
  Evidence for the pathway: by sequence model

Pathway: osmoregulated periplasmic glucan (OPG) biosynthesis (glycan metabolism) in Pseudomonas aeruginosa (strain ATCC 15692 / DSM 22644 / CIP 104116 / JCM 14847 / LMG 12228 / 1C / PRS 101 / PAO1).
